Target: KLHDC4
Organism: Homo sapiens
Identifier: Q8TBB5
Protein name: Kelch domain-containing protein 4

Regulation collected from pathway and interaction resources:
- STAT6 (Signal transducer and activator of transcription 6) regulates transcription of KLHDC4 [PAZAR; PMID 21828071]

Intercellular roles and location: intracellular